# NUSAP1 (nucleolar and spindle associated protein 1)

Organism: Homo sapiens
Source: PhosphoSitePlus regulatory sites

Modified sites with a known effect (4):
- S124 phosphorylation: QNHEKQEsQDLRATA | process: cell cycle regulation | PMID 21130744
- S240 phosphorylation: VPPRGRLsVASTPIS | domain NUSAP | function: molecular association, regulation; intracellular localization | process: cell cycle regulation; cytoskeletal reorganization | protein binding: KIF2A (induced) | PMID 38117947
- T300 phosphorylation: HKRSLTKtPARKSAH | domain NUSAP | function: molecular association, regulation; intracellular localization | process: cytoskeletal reorganization | note: inhibits NUSAP binding to microtubules in mitosis | PMID 22101338
- T338 phosphorylation: GNSAAVItPFKLTTE | domain NUSAP | function: molecular association, regulation; intracellular localization | process: cytoskeletal reorganization | note: inhibits NUSAP binding to microtubules in mitosis | PMID 22101338

Protein type: Cell cycle regulation; Nucleolus
UniProt: Q9BXS6
